BRF1 (BRF1 homolog, subunit of RNA polymerase III transcription initiation factor IIIB (S. cerevisiae))
Signalling relations curated in SPIKE. Organism: Homo sapiens.

Member of: TFIIIB-Type 1 and 2 Promoter Selective Complex (complex)
Upstream: ATM regulates (effect not stated) BRF1 by phosphorylation [Matsuoka 2007, PMID 17525332]
Interacts with: CSNK2A1 (IP) [PMID 16713569]; MAPK14 [PMID 16189514]; RBL1 (IP) [PMID 16713569]; DTNBP1 (Y2H) [PMID 17043677, 17145710]; TBP (IP) [PMID 16713569]; TP53 (IP) [PMID 16713569]; GTF3C3 (IP) [PMID 16713569]; POLR3F (IP) [PMID 16713569]